Reactions of EC class 1.3.7 outside named pathways (BKMS-react)

1. a 2,3-bis-(O-phytanyl)-sn-glycero-phospholipid + 16 oxidized ferredoxin [iron-sulfur] cluster = a 2,3-bis-(O-geranylgeranyl)-sn-glycero-phospholipid + 16 reduced ferredoxin [iron-sulfur] cluster + 16 H+
   enzyme: 2,3-bis-O-geranylgeranyl-sn-glycero-phospholipid reductase (EC 1.3.7.11)
   note: natural substrates, generic, protein
   ids: MetaCyc RXN-16519; BRENDA BR50485
2. protochlorophyllide a + 2 oxidized ferredoxin [iron-sulfur] cluster = 3,8-divinyl protochlorophyllide a + 2 reduced ferredoxin [iron-sulfur] cluster + 2 H+
   enzyme: 3,8-divinyl protochlorophyllide a 8-vinyl-reductase (ferredoxin) (EC 1.3.7.13)
   note: natural substrates, generic, protein
   ids: MetaCyc RXN-17486; BRENDA BR51651
3. 3,8-divinyl chlorophyll a + reduced ferredoxin [iron-sulfur] cluster + H+ = chlorophyll a + oxidized ferredoxin [iron-sulfur] cluster
   enzyme: 3,8-divinyl protochlorophyllide a 8-vinyl-reductase (ferredoxin) (EC 1.3.7.13)
   note: natural substrates, generic, protein
   ids: MetaCyc RXN-17494; BRENDA BS442179
4. Acceptor + Ammonia + H2O + 2 Orthophosphate + 2 ADP <=> Hydroxylamine + Reduced acceptor + 2 ATP + 2 H2O
   enzyme: benzoyl-CoA reductase (EC 1.3.7.8)
   note: natural substrates, generic
   ids: KEGG R00283; MetaCyc RXN-21083
5. benzoyl-CoA + reduced acceptor + ATP + H2O = cyclohexa-1,5-diene-1-carbonyl-CoA + acceptor + ADP + phosphate
   enzyme: benzoyl-CoA reductase (EC 1.3.7.8)
   note: natural substrates
   ids: SABIO-RK 2384,8652; BRENDA BS386383
6. mesobiliverdin + oxidized ferredoxin [iron-sulfur] cluster = (Z,Z)-biliverdin-IX alpha + reduced ferredoxin [iron-sulfur] cluster + H+
   enzyme:  (EC 1.3.7)
   note: natural substrates, generic, protein
   ids: MetaCyc RXN-15989
7. 2,3-bis-O-phytanyl-sn-glycero-1-phospho-3'-sn-glycerol + oxidized ferredoxin [iron-sulfur] cluster = 2,3-bis-O-geranylgeranyl-sn-glycero-1-phospho-3'-sn-glycerol + reduced ferredoxin [iron-sulfur] cluster + H+
   enzyme: 2,3-bis-O-geranylgeranyl-sn-glycero-phospholipid reductase (EC 1.3.7.11)
   note: natural substrates, generic, protein
   ids: MetaCyc RXN-16518
8. chlorophyll c1 + oxidized ferredoxin [iron-sulfur] cluster = chlorophyll c2 + reduced ferredoxin [iron-sulfur] cluster + H+
   enzyme: 3,8-divinyl protochlorophyllide a 8-vinyl-reductase (ferredoxin) (EC 1.3.7.13)
   note: natural substrates, generic, protein
   ids: MetaCyc RXN-17488
9. 2,3-bis-O-sesterterpanyl-sn-glycero-phospholipid + oxidized ferredoxin [iron-sulfur] cluster = 2,3-bis-O-geranylfarnesyl-sn-glycero-phospholipid + reduced ferredoxin [iron-sulfur] cluster + H+
   enzyme:  (EC 1.3.7.M2)
   note: natural substrates, generic, protein
   ids: MetaCyc RXN-23124
10. (3Z)-phytochromobilin + oxidized ferredoxin = biliverdin IXa + reduced ferredoxin
   enzyme: phytochromobilin:ferredoxin oxidoreductase (EC 1.3.7.4)
   note: natural substrates
   ids: BRENDA BS287688
11. biliverdin IXalpha + reduced ferredoxin = phycocyanobilin + oxidized ferredoxin
   enzyme: phycocyanobilin:ferredoxin oxidoreductase (EC 1.3.7.5)
   note: natural substrates
   ids: BRENDA BS395320
12. 15,16-dihydrobiliverdin + oxidized ferredoxin = biliverdin IXa + reduced ferredoxin
   enzyme: 15,16-dihydrobiliverdin:ferredoxin oxidoreductase (EC 1.3.7.2)
   note: natural substrates
   ids: BRENDA BS287695
13. 15,16-dihydrobiliverdin + oxidized ferrdoxin = biliverdin IXalpha + reduced ferrdoxin
   enzyme: 15,16-dihydrobiliverdin:ferredoxin oxidoreductase (EC 1.3.7.2)
   note: natural substrates, generic
   ids: BRENDA BS424449
14. primary fluorescent chlorophyll catabolite + NADP+ = red chlorophyll catabolite + NADPH + H+
   enzyme: red chlorophyll catabolite reductase (EC 1.3.7.12)
   note: natural substrates
   ids: BRENDA BS413541
15. 3,8-divinyl chlorophyllide a + reduced ferredoxin [iron-sulfur] cluster + NADPH + H+ = chlorophyllide a + oxidized ferredoxin [iron-sulfur] cluster + NADP+
   enzyme: 3,8-divinyl protochlorophyllide a 8-vinyl-reductase (ferredoxin) (EC 1.3.7.13)
   note: natural substrates, generic
   ids: BRENDA BS442183
16. 3,8-divinyl protochlorophyllide a + reduced ferredoxin [iron-sulfur] cluster + H+ + NADPH + H+ = protochlorophyllide a + oxidized ferredoxin [iron-sulfur] cluster + NADP+
   enzyme: 3,8-divinyl protochlorophyllide a 8-vinyl-reductase (ferredoxin) (EC 1.3.7.13)
   note: natural substrates, generic
   ids: BRENDA BS442185
17. red chlorophyll catabolite + reduced acceptor = primary fluorescent chlorophyll catabolite + oxidized acceptor
   enzyme: red chlorophyll catabolite reductase (EC 1.3.7.12)
   note: natural substrates, generic
   ids: BRENDA BS402904
18. 3-bromobenzoyl-CoA + reduced ferredoxin + 2 ATP + 2 H2O = 3-bromocyclohexa-1,5-diene-1-carbonyl-CoA + oxidized ferredoxin + 2 ADP + 2 phosphate
   enzyme: benzoyl-CoA reductase (EC 1.3.7.8)
   note: natural substrates
   ids: BRENDA BS424557
19. 2-chlorobenzoyl-CoA + reduced ferredoxin + 2 ATP + 2 H2O = 2-chlorocyclohexa-1,5-diene-1-carbonyl-CoA + oxidized ferredoxin + 2 ADP + 2 phosphate
   enzyme: benzoyl-CoA reductase (EC 1.3.7.8)
   note: natural substrates
   ids: BRENDA BS460071
20. 2-fluorobenzoyl-CoA + reduced ferredoxin + 2 ATP + 2 H2O = 2-fluorocyclohexa-1,5-diene-1-carbonyl-CoA + oxidized ferredoxin + 2 ADP + 2 phosphate
   enzyme: benzoyl-CoA reductase (EC 1.3.7.8)
   note: natural substrates
   ids: BRENDA BS460075
21. 2-hydroxybenzoyl-CoA + reduced ferredoxin + 2 ATP + 2 H2O = 2-hydroxycyclohexa-1,5-diene-1-carbonyl-CoA + oxidized ferredoxin + 2 ADP + 2 phosphate
   enzyme: benzoyl-CoA reductase (EC 1.3.7.8)
   note: natural substrates
   ids: BRENDA BS460077
22. 3-fluorobenzoyl-CoA + reduced ferredoxin + 2 ATP + 2 H2O = 3-fluorocyclohexa-1,5-diene-1-carbonyl-CoA + oxidized ferredoxin + 2 ADP + 2 phosphate
   enzyme: benzoyl-CoA reductase (EC 1.3.7.8)
   note: natural substrates
   ids: BRENDA BS424560
23. 3-chlorobenzoyl-CoA + reduced ferredoxin + 2 ATP + 2 H2O = 3-chlorocyclohexa-1,5-diene-1-carbonyl-CoA + oxidized ferredoxin + 2 ADP + 2 phosphate
   enzyme: benzoyl-CoA reductase (EC 1.3.7.8)
   note: natural substrates
   ids: BRENDA BS424559
24. 3-hydroxybenzoyl-CoA + reduced ferredoxin + 2 ATP + 2 H2O = 3-hydroxycyclohexa-1,5-diene-1-carbonyl-CoA + oxidized ferredoxin + 2 ADP + 2 phosphate
   enzyme: benzoyl-CoA reductase (EC 1.3.7.8)
   note: natural substrates
   ids: BRENDA BS460093
25. 2-bromobenzoyl-CoA + reduced ferredoxin + 2 ATP + 2 H2O = 2-bromocyclohexa-1,5-diene-1-carbonyl-CoA + oxidized ferredoxin + 2 ADP + 2 phosphate
   enzyme: benzoyl-CoA reductase (EC 1.3.7.8)
   note: natural substrates
   ids: BRENDA BS460070
26. 2-methylbenzoyl-CoA + reduced ferredoxin + 2 ATP + 2 H2O = 2-methylcyclohexa-1,5-diene-1-carbonyl-CoA + oxidized ferredoxin + 2 ADP + 2 phosphate
   enzyme: benzoyl-CoA reductase (EC 1.3.7.8)
   note: natural substrates
   ids: BRENDA BS460079
27. 3-methylbenzoyl-CoA + reduced ferredoxin + 2 ATP + 2 H2O = 3-methylcyclohexa-1,5-diene-1-carbonyl-CoA + oxidized ferredoxin + 2 ADP + 2 phosphate
   enzyme: benzoyl-CoA reductase (EC 1.3.7.8)
   note: natural substrates
   ids: BRENDA BS460097
28. 4-bromobenzoyl-CoA + reduced ferredoxin + 2 ATP + 2 H2O = 4-bromocyclohexa-1,5-diene-1-carbonyl-CoA + oxidized ferredoxin + 2 ADP + 2 phosphate
   enzyme: benzoyl-CoA reductase (EC 1.3.7.8)
   note: natural substrates
   ids: BRENDA BS460105
29. 4-chlorobenzoyl-CoA + reduced ferredoxin + 2 ATP + 2 H2O = 4-chlorocyclohexa-1,5-diene-1-carbonyl-CoA + oxidized ferredoxin + 2 ADP + 2 phosphate
   enzyme: benzoyl-CoA reductase (EC 1.3.7.8)
   note: natural substrates
   ids: BRENDA BS460107
30. 4-ethylbenzoyl-CoA + reduced ferredoxin + 2 ATP + 2 H2O = 4-ethylcyclohexa-1,5-diene-1-carbonyl-CoA + oxidized ferredoxin + 2 ADP + 2 phosphate
   enzyme: benzoyl-CoA reductase (EC 1.3.7.8)
   note: natural substrates
   ids: BRENDA BS460109
31. 4-fluorobenzoyl-CoA + reduced ferredoxin + 2 ATP + 2 H2O = 4-fluorocyclohexa-1,5-diene-1-carbonyl-CoA + oxidized ferredoxin + 2 ADP + 2 phosphate
   enzyme: benzoyl-CoA reductase (EC 1.3.7.8)
   note: natural substrates
   ids: BRENDA BS460110
32. 4-methylbenzoyl-CoA + reduced ferredoxin + 2 ATP + 2 H2O = 4-methylcyclohexa-1,5-diene-1-carbonyl-CoA + oxidized ferredoxin + 2 ADP + 2 phosphate
   enzyme: benzoyl-CoA reductase (EC 1.3.7.8)
   note: natural substrates
   ids: BRENDA BS460116
33. chlorophyllide a + reduced ferredoxin + 2 ATP + 2 H2O = protochlorophyllide + oxidized ferredoxin + 2 ADP + 2 phosphate + 2 H+
   enzyme: ferredoxin:protochlorophyllide reductase (ATP-dependent) (EC 1.3.7.7)
   note: natural substrates
   ids: BRENDA BS413320
34. chlorophyllide a + AH2 + ATP + H2O = 3-deacetyl-3-vinylbacteriochlorophyllide a + A + ADP + phosphate
   enzyme: chlorophyllide a reductase (EC 1.3.7.15)
   note: natural substrates, generic
   ids: BRENDA BS424706
35. protochlorophyllide a + 2 oxidized ferredoxin [iron-sulfur] cluster = 8-vinyl protochlorophyllide a + 2 reduced ferredoxin [iron-sulfur] cluster + 2 H+
   enzyme: 3,8-divinyl protochlorophyllide a 8-vinyl-reductase (ferredoxin) (EC 1.3.7.13)
   note: natural substrates, generic
   ids: BRENDA BS460233
36. 8-vinyl protochlorophyllide a + oxidized ferredoxin [iron-sulfur] cluster = protochlorophyllide a + reduced ferredoxin [iron-sulfur] cluster + H+
   enzyme: 3,8-divinyl protochlorophyllide a 8-vinyl-reductase (ferredoxin) (EC 1.3.7.13)
   note: natural substrates, generic
   ids: BRENDA BS436278